Organism: Rattus norvegicus
Source: miRTarBase
Content: experimentally tested microRNA to target interactions; genes are those of the organism named

Repressed targets with strong evidence (1):
- Foxo4 (forkhead box O4): Luciferase reporter assay (site GCCGGGGGACCUAAAAGGGCCAA); PMID 34654817

microRNA: rno-miR-328a-3p
